Caption: (A) In this model the activation of the heterotrimeric G-protein is an obligated step to convey information through the regulated pathway, (i.e. activation of G-proteins depend on the transduced signal). G-proteins link receptors and operate as switches. The binding of an agonist to a coupled-receptor releases the heterotrimer from an inhibitory complex (e.g. with a GDI like protein). This promotes Gα self activation, dissociation of the heterotrimer and activation or inhibition of G-protein effectors. G-proteins convey information during receptor stimulation (ON state). Deactivation of receptors lead to deactivation of the G-proteins. GAP activity must accelerate deactivation and stabilize the heterotrimer in its OFF state. How receptors activate plant G-proteins is still unkonw and could include one or more intermediary proteins/steps (dashed arrows with question marks). (B) In this model the activation of G-proteins is not controled by the trigger-signal of the singnalling pathways, but rather controlled by the cell’s metabolic state. Thus G-proteins integrate metabolic information in the signaling network that controls cell division and cell expansion (i.e. growth). The free G-protein subunits, rather than the heterotrimer, are the ones integrated in the signaling pathways exerting a constitutive modulatory activity. Sustained activation of G-proteins involves the concerted activities of different WNK kinases, which encode intensity and duration of glucose signal to regulate RGS endocytosis. How glucose activates WNKs is still unkonw and could include one or more intermediary proteins/steps (dashed arrows and question marks). Phosphorylation of RGS promotes its endocytosis and physically uncoupling from the G-protein complex, allowing spontaneous nucleotide exchange in the Gα subunit and release of the Gβγ dimer. (C) In analogy with electronic circuits, the signal transduction networks are interconnected modules arranged to convert inputs in outputs. The panel in the left represent a wired diagram of this signaling network where G-proteins operate as switches in the circuits that convey signals triggered by development, stress, hormones, energy, nutrient, and diverse mitogens. Under situations that favor growth, the G-protein coupled pathways that respond to growth-inhibitory-stimuli (yellow) will be switched off at the G-protein module. The opposite (switch on) will occur in the G-protein coupled pathways that respond to growth promoting stimuli (green). In some cases this switch will be controlled by RGS endocytosis/RGS GAP activity, e.g. glucose (blue). The panel in the right represents a wired diagram of the rheostat model in a situation favorable to growth. In this example G-proteins are imposing maximum resistance to transmit information along pathways responding to growth-inhibitory-stimuli (yellow) or not resistance in pathways responding to growth promoting stimuli (green). The G-protein modulatory capacity represented by the variable resistor symbol will depend on the cellular glucose content. In blue we show a pathway that convey information to boost cell division or cell expansion. Under nutrient availability glucose will promote RGS endocytosis shifting the G-protein rheostat to minimum resistance. Opposite, low levels of glucose will promote G-protein inactivation trough RGS GAP activity shifting the G-protein rheostat to maximum resistance. Plants lacking one or the other G-subunit still convey information trought the G-protein associated pathways but with modified intensity.
Paper: The wiring diagram for plant G signaling. Alejandro C. Colaneri, et al. Curr Opin Plant Biol. ;22:56-64. PMC4676402, F2
Pathway figure: Wiring diagram for plant G signaling
